Regulated operon: rapB
Species: Bacillus subtilis 168
Database: DBTBS 4.1

Genes
Genes Synonyms Direction Genome position Function COG ID
rapB ywmE - 3771000..3772133

 

Operon evidence: Genome analysis
Reference: Presecan E, et al. (1997)

Promoters

Binding factor Regulation Location Absolute position Binding seq.(cis-element) Experimental evidence
SigA Promoter ND 3772158..3772211 TTGTAAGAAAATTTAATTCCAAAGCCATACATTATGATAAAATATAACCAATTA Jarmer H, et al. (2001): SDM HM

Terminator

Terminator sequence Absolute position Position from stop codon Free energy [kcal/mol] Downstream of
CAAAACCATCTGCTGGCAGATGGTTTTTTTTTATGCAA
     >>>>>>>    <<<<<<<
3770975..3770992
8..25
-9.9
rapB
